Mycolic acid pathway in Mycobacterium tuberculosis H37Rv
Subsystem of iEK1008, a genome-scale metabolic model of Mycobacterium tuberculosis H37Rv. It holds 9 reactions and 14 genes.

1. MNXR76028
   GDP-D-mannose + Undecaprenyl phosphate => GDP + D-Mannosyl-1-phosphoundecaprenol  (cytosol)
   Genes: ppm1

2. MNXR90581
   C78-alpha-mycolate-ACP + D-Mannosyl-1-phosphoundecaprenol => Acyl carrier protein + C78-alpha-mycolate-PP  (cytosol)
   Genes: Rv3802c

3. MYCOE
   Acyl carrier protein + 1.75 H2O + 0.25 Keto mycolate (2 cyclopropanated rings) + 0.25 Keto mycolate (1 cyclopropanated rings) + 0.25 Methoxy mycolate (2 cyclopropanated rings) + 0.25 Mycolate (2 cyclopropanated rings) => C78-alpha-mycolate-ACP + 1.5 CO2 + 6 H+  (cytosol)

4. TMMYCO
   C78-alpha-mycolate-PP + Alpha,alpha'-Trehalose 6-phosphate => D-Mannosyl-1-phosphoundecaprenol + Cytoplasmic trehalosemonomycolate-P  (cytosol)
   Genes: Rv1288 or Rv0519c or Rv0774c

5. MNXR90564
   H2O + Cytoplasmic trehalosemonomycolate-P => H+ + Phosphate + Alpha,alpha-Trehalose 6-mycolate  (cytosol)
   Genes: Rv3400 or otsB1

6. MNXR90624
   H2O + 2 Alpha,alpha-Trehalose 6-mycolate => 2 H+ + Trehalose dimycolate (alpha mycolate + ketomycolate) + Trehalose  (cytosol)
   Genes: fbpA and fbpB and fbpC and fbpD

7. BIRA
   Apo-[acetyl-CoA:carbon-dioxide ligase (ADP-forming)] + ATP + H2O => AMP + [Acetyl-CoA:carbon-dioxide ligase (ADP-forming)] + H+ + Diphosphate  (cytosol)
   Genes: birA

8. ACCA3
   ATP + [Acetyl-CoA:carbon-dioxide ligase (ADP-forming)] + Bicarbonate => ADP + [Acetyl-CoA:carbon-dioxide ligase (ADP-forming)]-CO2 + Phosphate  (cytosol)
   Genes: accA3

9. ACCD3
   Acetyl-CoA + [Acetyl-CoA:carbon-dioxide ligase (ADP-forming)]-CO2 => Apo-[acetyl-CoA:carbon-dioxide ligase (ADP-forming)] + H+ + Malonyl CoA  (cytosol)
   Genes: accD3

Genes: Rv3400, otsB1, Rv3802c, Rv1288, Rv0519c, Rv0774c, ppm1, fbpA, fbpB, fbpC, fbpD, birA, accD3, accA3